Reactions and enzymes of one metabolic pathway
- alcohol dehydrogenase (EC 1.1.1.1) [Homo sapiens ADH1A, ADH1B, ADH1C, ADH6, ADH7, ADH5; Mus musculus Adh1, Adh7, Adh5; Saccharomyces cerevisiae S288C ADH1, ADH2, ADH3, ADH4, ADH5, SFA1; Escherichia coli K-12 yiaY, adhE, adhP, eutG, frmA; Arabidopsis thaliana ADH1, At1g22430, At1g22440, At1g32780, At1g64710, At4g22110, At5g24760, At5g42250, ADH2]; L-threonine 3-dehydrogenase (EC 1.1.1.103) [Mus musculus Tdh; Escherichia coli K-12 yiaY, tdh; Bacillus subtilis subsp. subtilis str. 168 tdh]; D-arabinitol 4-dehydrogenase (EC 1.1.1.11); L-iditol 2-dehydrogenase (EC 1.1.1.14) [Homo sapiens SORD; Mus musculus Sord; Bacillus subtilis subsp. subtilis str. 168 gutB]; mannitol-1-phosphate 5-dehydrogenase (EC 1.1.1.17) [Escherichia coli K-12 mtlD; Bacillus subtilis subsp. subtilis str. 168 mtlD]; carbonyl reductase (NADPH) (EC 1.1.1.184) [Homo sapiens CBR1, CBR3, DHRS4; Mus musculus Cbr1, Cbr2, Cbr3, Dhrs4]; long-chain-alcohol dehydrogenase (EC 1.1.1.192); alcohol dehydrogenase (NADP+) (EC 1.1.1.2) [Homo sapiens AKR1A1, AKR7A3; Mus musculus Akr1a1; Saccharomyces cerevisiae S288C ADH6, ADH7, YPR1; Escherichia coli K-12 ahr, dkgA, dkgB, gpr, yahK, yeaE, yqhD]; 1,3-propanediol dehydrogenase (EC 1.1.1.202); aldose reductase (EC 1.1.1.21) [Homo sapiens AKR1B1; Mus musculus Akr1b7, Akr1b8, Akr1b1; Saccharomyces cerevisiae S288C GRE3]; methanol dehydrogenase (EC 1.1.1.244); cyclohexanol dehydrogenase (EC 1.1.1.245); 3-methylbutanal reductase (EC 1.1.1.265) [Saccharomyces cerevisiae S288C GRE2]; S-(hydroxymethyl)glutathione dehydrogenase (EC 1.1.1.284) [Homo sapiens ADH5; Mus musculus Adh5; Saccharomyces cerevisiae S288C SFA1; Escherichia coli K-12 frmA; Arabidopsis thaliana ADH2]; S-(hydroxymethyl)mycothiol dehydrogenase (EC 1.1.1.306); (R,R)-butanediol dehydrogenase (EC 1.1.1.4) [Homo sapiens SORD; Saccharomyces cerevisiae S288C BDH1; Bacillus subtilis subsp. subtilis str. 168 bdhA]; D-xylose reductase (NADPH) (EC 1.1.1.431) [Saccharomyces cerevisiae S288C GRE3]; glycerol dehydrogenase (EC 1.1.1.6) [Escherichia coli K-12 gldA]; alcohol dehydrogenase [NAD(P)+] (EC 1.1.1.71) [Homo sapiens CBR1; Mus musculus Cbr1]; octanol dehydrogenase (EC 1.1.1.73); lactaldehyde reductase (EC 1.1.1.77) [Escherichia coli K-12 fucO]; methylglyoxal reductase (NADH) (EC 1.1.1.78) [Saccharomyces cerevisiae S288C ADH1]; isopropanol dehydrogenase (NADP+) (EC 1.1.1.80); (R)-specific secondary alcohol dehydrogenase (NADH) (EC 1.1.1.B4): a primary alcohol + NAD+ = an aldehyde + NADH + H+
   note: general reaction   NADP+ (ec 1.1.1.71, see R00625); NADP+ (ec 1.1.1.71, see R00746); natural substrates
   ids: KEGG R00623,R00754,R07326; MetaCyc ALCOHOL-DEHYDROG-GENERIC-RXN,ALCOHOL-DEHYDROG-RXN,ALCOHOL-DEHYDROGENASE-NADP+-RXN_WOP; SABIO-RK 597; BRENDA BR29164,BS139564,BS405084
- pyruvate synthase (EC 1.2.7.1); 2-oxoacid oxidoreductase (ferredoxin) (EC 1.2.7.11); 3-methyl-2-oxobutanoate dehydrogenase (ferredoxin) (EC 1.2.7.7): pyruvate + CoA + oxidized ferredoxin = acetyl-CoA + CO2 + reduced ferredoxin + 2 H+
   note: natural substrates, generic, protein
   ids: KEGG R01196; MetaCyc PYRUFLAVREDUCT-RXN; BRENDA BR29433
- acetaldehyde dehydrogenase (acetylating) (EC 1.2.1.10) [Escherichia coli K-12 mhpF, adhE, eutE]; hexadecanal dehydrogenase (acylating) (EC 1.2.1.42); butanal dehydrogenase (EC 1.2.1.57); propanal dehydrogenase (CoA-propanoylating) (EC 1.2.1.87): acetaldehyde + CoA + NAD+ = acetyl-CoA + NADH + H+
   note: natural substrates
   ids: KEGG R00228; MetaCyc ACETALD-DEHYDROG-RXN; SABIO-RK 163; BRENDA BR36771
Gene names in square brackets are Swiss-Prot proteins with that EC number.

Pathway: pyruvate fermentation to ethanol III (MetaCyc pathway; reactions matched in BKMS-react)